Reaction: Cholesterol + (7Z)-Octadecenoyl-CoA <-> Coenzyme A + Cholesteryl (7Z)-octadecenoate (SABIO-RK)

Homo sapiens: sterol O-acyltransferase (EC 2.3.1.26), SOAT1 (P35610). Source: Structural basis for catalysis and substrate specificity of human ACAT1 (PMID 32433614).
  Cholesterol + (7Z)-Octadecenoyl-CoA => Cholesteryl (7Z)-octadecenoate + Coenzyme A; rate law Michaelis-Menten; recombinant; 22 °C; concentration(Cholesterol) 0.012 M, concentration(unknown compound) 0.06 mg/ml, Km((7Z)-Octadecenoyl-CoA) 1.6e-05 ± 3.2e-06 M, concentration((7Z)-Octadecenoyl-CoA) 0 to 8e-05 M, Vmax 1.112e-06 ± 7e-08 mol s^-1 g^-1